# beta-lactamase class D OXA-548
KEGG ortholog K22332
Symbol: blaOXA-548
EC: 3.5.2.6

## Pathways
- beta-Lactam resistance (map01501)

## Functional classification
- KEGG Orthology (KO) > Brite Hierarchies > Protein families: signaling and cellular processes > Antimicrobial resistance genes
- Enzymes > 3. Hydrolases > 3.5  Acting on carbon-nitrogen bonds, other than peptide bonds > 3.5.2  In cyclic amides > 3.5.2.6  beta-lactamase
- Antimicrobial resistance genes > Gene variants > beta-Lactamase genes > Class D [MT]
- Antimicrobial resistance: KEGG signatures [br01600.html] > Signature KOs for antimicrobial resistance

## Cross-references
- COG: COG2602
- GO: 0008800 0008658
